MNXR203891: reaction in the MetaNetX namespace

Reaction: D-glucuronate + ortho-hydroxyatorvastatin + H(+) = 2-hydroxy-atorvastatin-acyl-glucuronide + H2O
Mass and charge balanced.
Compounds:
- D-glucuronate (MNXM1105765; chebi:58720), C6H9O7, charge -1, SMILES O=C([O-])[C@H]1OC(O)[C@H](O)[C@@H](O)[C@@H]1O
- ortho-hydroxyatorvastatin (MNXM159054; chebi:169599), C33H35FN2O6, charge 0, SMILES CC(C)C1=C(C(=O)NC2=C(O)C=CC=C2)C(C2=CC=CC=C2)=C(C2=CC=C(F)C=C2)N1CCC(O)CC(O)CC(=O)O
- H(+) (MNXM1; mnx:PROTON), H, charge 1, SMILES [H+]
- 2-hydroxy-atorvastatin-acyl-glucuronide (MNXM744412; biggM:2hatvacidgluc), C39H43FN2O12, charge 0, SMILES CC(C)C1=C(C(=O)NC2=C(O)C=CC=C2)C(C2=CC=CC=C2)=C(C2=CC=C(F)C=C2)N1CCC(O)CC(O)CC(=O)OC1OC(C(=O)O)C(O)C(O)C1O
- H2O (WATER; mnx:WATER), H2O, charge 0, SMILES [H]O[H]

The same reaction in each source database:
- VMH 2HATVACIDGLUC_GLCAASE: Water + 2-hydroxy-atorvastatin-acyl-glucuronide => h + D-glucuronate + 2-hydroxy-atorvastatin-acid / ortho-hydroxy-atorvastatin acid
- VMH 2HATVACIDGLUC_GLCAASEe: Water + 2-hydroxy-atorvastatin-acyl-glucuronide => D-glucuronate + h + 2-hydroxy-atorvastatin-acid / ortho-hydroxy-atorvastatin acid
- VMH 2HATVACIDGLUC_GLCAASEepp: Water + 2-hydroxy-atorvastatin-acyl-glucuronide => D-glucuronate + h + 2-hydroxy-atorvastatin-acid / ortho-hydroxy-atorvastatin acid
